# sleB-ypeB

Organism: Bacillus subtilis 168
Source: DBTBS 4.1

Genes
Genes Synonyms Direction Genome position Function COG ID
sleB ypeA - 2399152..2400069 COG3773M
ypeB yzuA - 2397765..2399117

 

Operon evidence: Northern blotting (2.2 kb transcript)
Reference: Moriyama R, et al. (1999), Sorokin A, et al. (1996)

Promoters

Binding factor Regulation Location Absolute position Binding seq.(cis-element) Experimental evidence
SigG Promoter -41:+6 2400098..2400144 AAAGAGTGTATAAAAATAACCTCGTTACAGAAAATACGATTACACTT Moriyama R, et al. (1999): NB PE HB DB

Terminator

Terminator sequence Absolute position Position from stop codon Free energy [kcal/mol] Downstream of
GGAAAGGACTAAATGTCTTTTCCTTTTTTTCAT
     >>>>     <<<<
2397739..2397751
14..26
-4.8
ypeB
